NsrR regulon
Rhodoferax ferrireducens DSM 15236, RegPrecise 3

Biological process: Nitrosative stress response
Effector: Nitric oxide
Regulator family: Rrf2
Regulator locus tag: Rfer_1883, Rfer_1866
Regulog: NsrR - Comamonadaceae
Regulator type: Transcription factor
Regulation mode: repressor
Size: 3 genes in 3 operons
Method: comparative genomics reconstruction; positions are relative to the first gene's start codon

Regulated operons:
- PF01152. Site: GATGCATCTTATATCTATT at -76 (score 4.9). Genes: PF01152 (Rfer_4128): Truncated hemoglobin.
- nsrR. Site: AGTACATTTTATATGCATC at -70 (score 5.4). Genes: nsrR (Rfer_1883): Nitrite-sensitive transcriptional repressor NsrR.
- nnrS. Site: GATGCATATAAAATGTACT at -54 (score 5.4). Genes: nnrS (Rfer_1884): NnrS protein involved in response to NO.
